A compound

Properties:
Formula: C22H44O3
Exact mass: 356.3290
Mol weight: 356.58

Reactions:
Docosanoic acid + NADPH + Oxygen + H+ <=> this compound + NADP+ + H2O (R09454, EC 1.14.-.-)
this compound <=> 22-Oxodocosanoate (R09456, EC 1.1.-.-)

Pathways:
Cutin, suberine and wax biosynthesis (map00073)

Classification:
Lipids > FA  Fatty acyls > FA01 Fatty Acids and Conjugates > FA0105 Hydroxy fatty acids

The compound described above: 22-Hydroxydocosanoate
KEGG compound C19623
Also called: 22-Hydroxydocosanoic acid; Phellonic acid

Cross-references:
PubChem: 135626111
LIPIDMAPS: LMFA01050079
KNApSAcK: C00035005
